 (BioModels MODEL2408040003): *Pantothenate and CoA biosynthesis
Organism: an unnamed organism
6 reactions and 5 genes.

1. pantothenate kinase, EC 2.7.1.33
   ATP + R_Pantothenate -> ADP + H + D 4 Phosphopantothenate  (cytosol)
   Genes: LdBPK_280140

2. phosphopantothenate-cysteine ligase, EC 6.3.2.5
   L_Cysteine + CTP + D 4 Phosphopantothenate -> H + Diphosphate + CMP + N R 4 Phosphopantothenoyl L cysteine  (cytosol)
   Genes: LdBPK_251980

3. phosphopantothenoylcysteine decarboxylase, EC 4.1.1.36
   H + N R 4 Phosphopantothenoyl L cysteine -> CO2 + Pantetheine 4 phosphate  (cytosol)
   Genes: LdBPK_301550

4. pantetheine-phosphate adenylyltransferase, EC 2.7.7.3
   ATP + H + Pantetheine 4 phosphate -> Diphosphate + Dephospho_CoA  (cytosol)
   Genes: LdBPK_322200

5. dephospho-CoA kinase, EC 2.7.1.24
   ATP + Dephospho_CoA -> ADP + H + Coenzyme_A  (cytosol)
   Genes: LdBPK_221380

6. pantetheine kinase, EC 2.7.1.33
   ATP + Pantetheine -> ADP + H + Pantetheine 4 phosphate  (cytosol)
   Genes: LdBPK_280140

Genes: LdBPK_221380, LdBPK_280140, LdBPK_251980, LdBPK_301550, LdBPK_322200